iEcDH1_1363: Glutamate metabolism
Organism: Escherichia coli DH1
6 reactions and 11 genes.
The model file names no subsystems; reactions are grouped by the subsystem or pathway that their identifiers have in BiGG, VMH, KEGG or MetaCyc, so a group may be only a fragment of its pathway.

1. Glutaminase (GLUNpp), EC 6.3.5.2, 4.3.3.6, 6.3.5.5, 1.4.7.1, 6.3.5.4, 3.5.1.2, 6.3.4.2, 1.4.1.13, 3.5.1.38
   L-Glutamine + H2O -> L-Glutamate + Ammonium  (periplasm)
   Genes: EcDH1_0738

2. Glutamine synthetase (GLNS), EC 6.3.1.2
   ATP + L-Glutamate + Ammonium -> ADP + L-Glutamine + H+ + Phosphate  (cytosol)
   Genes: EcDH1_4116 or EcDH1_2349

3. Glutaminase (GLUN), EC 6.3.5.2, 4.3.3.6, 6.3.5.5, 1.4.7.1, 6.3.5.4, 3.5.1.2, 6.3.4.2, 1.4.1.13, 3.5.1.38
   L-Glutamine + H2O -> L-Glutamate + Ammonium  (cytosol)
   Genes: EcDH1_1831 or EcDH1_3125 or EcDH1_2122

4. Glutamate Decarboxylase (GLUDC), EC 4.1.1.15
   L-Glutamate + H+ -> 4-Aminobutanoate + CO2  (cytosol)
   Genes: EcDH1_0196 or EcDH1_2153

5. Glutamate dehydrogenase (NADP) (GLUDy), EC 1.4.1.13, 1.4.1.3, 1.4.1.4
   L-Glutamate + H2O + NADP+ <-> 2-Oxoglutarate + H+ + NADPH + Ammonium  (cytosol)
   Genes: EcDH1_1881

6. Glutamate synthase (NADPH) (GLUSy), EC 1.4.1.13
   2-Oxoglutarate + L-Glutamine + H+ + NADPH -> 2 L-Glutamate + NADP+  (cytosol)
   Genes: EcDH1_0495 and EcDH1_0494